Flavonoid biosynthetic pathway and anthocyanin transportation
A long noncoding RNA modulates anthocyanin biosynthesis in Camellia sinensis. Biao Xiong, et al. Commun Biol. 2026;9(NA). PMC13183996, F5

Enzymes in red font indicate that their genes and related lncRNAs were detected with significant up- or down-regulated changes in the DE transcripts
